Targeting Sphingosine‐1‐Phosphate Signaling Attenuates Doxorubicin‐Aggravated Bone Loss in Obese Breast Cancer Mice
Targeting Sphingosine‐1‐Phosphate Signaling Attenuates Doxorubicin‐Aggravated Bone Loss in Obese Breast Cancer Mice. Yu Zhang, et al. Smart Med. 2026 Apr;5(2). PMC13131081, F1

During obese breast cancer‐bearing mice undergoing chemotherapy, DOX increases the concentration of S1P produced by breast cancer cells, which induces osteoclastogenesis through the activation of the S1PR1/p‐STAT3/NFATc‐1 pathway, thereby exacerbating bone loss in the breast cancer‐bearing mice with a high‐fat diet

Possible Homo sapiens genes, matched automatically to the figure's text: MBTPS1, SPHK1, SOAT1, STAT1, STAT2, STAT3, STAT4, STAT6, STAT5A, STAT5B, ACP5, CD40LG, TRAF2, TRRAP, TDRD7, SCYL1
